Reaction: L-alanine (MNXM1105732) [side 1] + glycine (MNXM29) [side 2] = L-alanine (MNXM1105732) [side 2] + glycine (MNXM29) [side 1]
Mass and charge balanced. Transport between compartments.

The same reaction in each source database:
- BiGG: L-Alanine [cytosol] + Glycine [extracellular] = Glycine [cytosol] + L-Alanine [extracellular]
- Rhea: L-alanine(in) + glycine(out) = L-alanine(out) + glycine(in)
- VMH: L-alanine [extracellular] + Glycine [cytosol] => L-alanine [cytosol] + Glycine [extracellular]

Names: L-alanine/glycine reversible exchange

Source identifiers: BiGG ALAGLYexR, Rhea 74019, VMH ALAGLYexR
MetaNetX MNXR95691
